Goffin2010_L_plantarum_Metabolism (BioModels MODEL1011090000): Lipid  Cell Wall Metabolism
Organism: Lactiplantibacillus plantarum
2 reactions and 4 genes.

reaction | equation | compartment | EC | gene rule | PMID
ACACT1: acetyl CoA C acetyltransferase | 2 Acetyl CoA -> Acetoacetyl CoA + CoA | cytosol | 2.3.1.9 | - | -
UDPG4E: UDPglucose 4 epimerase | UDPglucose <-> UDPgalactose | cytosol | 5.1.3.2 | lp_0709 or lp_1200 or lp_2105 or lp_3481 | -